# Benzoylmercaptoacetylglycylglycylglycine and mercaptoacetylglycylglycylglycine technetium (99mTc)
KEGG drug D08767
Also called: Techne MAG3 (TN)

Properties
- Component: Benzoylmercaptoacetylglycylglycylglycine, Mercaptoacetylglycylglycylglycine technetium (99mTc)

Efficacy
- Diagnostic (renal disease, urinary tract disease), Radioactive agent

Classification
- Therapeutic category of drugs in Japan > 4  Agents affecting cellular function > 43  Radioactive drugs > 430  Radioactive drugs > 4300  Radioactive drugs

Comment
- Therapeutic category: 4300
- Product: D08767<JP>

Cross-references
- PubChem: 96025450
